Protein ubiquitination in Lupinus luteus (European yellow lupine)

Class: Protein modification

Member: BTB/POZ domain and ankyrin repeat-containing protein BOP, gene BOP, UniProt S4VGD0
  Location: Nucleus. Cytoplasm. Cell membrane; Peripheral membrane protein; Cytoplasmic side
  Function: May act as a substrate-specific adapter of an E3 ubiquitin-protein ligase complex (CUL3-RBX1-BTB) which mediates the ubiquitination and subsequent proteasomal degradation of target proteins (By similarity). Transcriptional co-regulator involved in promoting the fate and determination of leaf and flower meristems (By similarity). Required for the abscission of senescent organs, probably by regulating the cell wall disorganization in abscission zones (AZs, e.g. pulvini at the base of leaves) (Probable). Involved in the coordination of the symbiotic nodule developmental program; promotes the formation of root nodules by interacting directly with APP1 to modulate the expression of the nuclear transcription factor Y subunit (NF-YA1), a key nodulin (By similarity). Necessary for the robust maintenance of nodule identity throughout the nodule developmental program (By similarity).
  Evidence for the pathway: by similarity
